Collagen biosynthesis and modifying enzymes (part 9 of 9)

Organism: Homo sapiens
Source: Reactome R-HSA-1650814; GO: collagen fibril organization (GO:0030199)

Part of: Collagen formation

Steps, following the curated links (steps without a link are placed after those that make their inputs), 23 in all:

Step 21, continued
  5Hyl-COL14A1: with (2S,5R)-5-hydroxylysine
  GlcGalHyl-COL14A1: with O5-glucosylgalactosyl-L-hydroxylysine
  Collagen type XV = complex of 3 Alpha-1(XV) chains
  Alpha-1(XV) chains = any of 3x4Hyp-3Hyp-GalHyl-COL15A1(28-1388), 3x4Hyp-3Hyp-5Hyl-COL15A1(28-1388), 3x4Hyp-3Hyp-GlcGalHyl-COL15A1(28-1388), 3x4Hyp-3Hyp-COL15A1(28-1388), 3x4Hyp-GalHyl-COL15A1(28-1388), 3x4Hyp-5Hyl-COL15A1(28-1388), 3x4Hyp-GlcGalHyl-COL15A1(28-1388), GalHyl-COL15A1(28-1388), 5Hyl-COL15A1(28-1388), COL15A1(28-1388), GlcGalHyl-COL15A1(28-1388), 3x4Hyp-COL15A1(28-1388)
  3x4Hyp-3Hyp-GalHyl-COL15A1(28-1388): with 3 x (2S,4R)-4-hydroxyproline, (2S,3S)-3-hydroxyproline, O5-galactosyl-L-hydroxylysine
  3x4Hyp-3Hyp-5Hyl-COL15A1(28-1388): with 3 x (2S,4R)-4-hydroxyproline, (2S,3S)-3-hydroxyproline, (2S,5R)-5-hydroxylysine
  3x4Hyp-3Hyp-GlcGalHyl-COL15A1(28-1388): with 3 x (2S,4R)-4-hydroxyproline, (2S,3S)-3-hydroxyproline, O5-glucosylgalactosyl-L-hydroxylysine
  3x4Hyp-3Hyp-COL15A1(28-1388): with 3 x (2S,4R)-4-hydroxyproline, (2S,3S)-3-hydroxyproline
  3x4Hyp-GalHyl-COL15A1(28-1388): with 3 x (2S,4R)-4-hydroxyproline, O5-galactosyl-L-hydroxylysine
  3x4Hyp-5Hyl-COL15A1(28-1388): with 3 x (2S,4R)-4-hydroxyproline, (2S,5R)-5-hydroxylysine
  3x4Hyp-GlcGalHyl-COL15A1(28-1388): with 3 x (2S,4R)-4-hydroxyproline, O5-glucosylgalactosyl-L-hydroxylysine
  GalHyl-COL15A1(28-1388): with O5-galactosyl-L-hydroxylysine
  5Hyl-COL15A1(28-1388): with (2S,5R)-5-hydroxylysine
  GlcGalHyl-COL15A1(28-1388): with O5-glucosylgalactosyl-L-hydroxylysine
  3x4Hyp-COL15A1(28-1388): with 3 x (2S,4R)-4-hydroxyproline
  Collagen type XVI = complex of 3 Alpha-1(XVI) chains
  Alpha-1(XVI) chains = any of 3x4Hyp-3Hyp-GalHyl-COL16A1, 3x4Hyp-3Hyp-5Hyl-COL16A1, 3x4Hyp-3Hyp-GlcGalHyl-COL16A1, 3x4Hyp-3Hyp-COL16A1, 3x4Hyp-GalHyl-COL16A1, 3x4Hyp-5Hyl-COL16A1, 3x4Hyp-GlcGalHyl-COL16A1, 3x4Hyp-COL16A1, GalHyl-COL16A1, 5Hyl-COL16A1, COL16A1, GlcGalHyl-COL16A1
  3x4Hyp-3Hyp-GalHyl-COL16A1: with 3 x (2S,4R)-4-hydroxyproline, (2S,3S)-3-hydroxyproline, O5-galactosyl-L-hydroxylysine
  3x4Hyp-3Hyp-5Hyl-COL16A1: with 3 x (2S,4R)-4-hydroxyproline, (2S,3S)-3-hydroxyproline, (2S,5R)-5-hydroxylysine
  3x4Hyp-3Hyp-GlcGalHyl-COL16A1: with 3 x (2S,4R)-4-hydroxyproline, (2S,3S)-3-hydroxyproline, O5-glucosylgalactosyl-L-hydroxylysine
  3x4Hyp-3Hyp-COL16A1: with 3 x (2S,4R)-4-hydroxyproline, (2S,3S)-3-hydroxyproline
  3x4Hyp-GalHyl-COL16A1: with 3 x (2S,4R)-4-hydroxyproline, O5-galactosyl-L-hydroxylysine
  3x4Hyp-5Hyl-COL16A1: with 3 x (2S,4R)-4-hydroxyproline, (2S,5R)-5-hydroxylysine
  3x4Hyp-GlcGalHyl-COL16A1: with 3 x (2S,4R)-4-hydroxyproline, O5-glucosylgalactosyl-L-hydroxylysine
  3x4Hyp-COL16A1: with 3 x (2S,4R)-4-hydroxyproline
  GalHyl-COL16A1: with O5-galactosyl-L-hydroxylysine
  5Hyl-COL16A1: with (2S,5R)-5-hydroxylysine
  GlcGalHyl-COL16A1: with O5-glucosylgalactosyl-L-hydroxylysine
  Collagen type XVIII = complex of 3 Collagen alpha-1(XVIII) chains
  Collagen alpha-1(XVIII) chains = any of 3x4Hyp-3Hyp-GalHyl-COL18A1(24-1754), 3x4Hyp-3Hyp-5Hyl-COL18A1(24-1754), 3x4Hyp-3Hyp-GlcGalHyl-COL18A1(24-1754), 3x4Hyp-3Hyp-COL23A1, 3x4Hyp-GalHyl-COL18A1(24-1754), 3x4Hyp-5Hyl-COL18A1(24-1754), 3x4Hyp-GlcGalHyl-COL18A1(24-1754), 3x4Hyp-COL18A1(24-1754), GalHyl-COL18A1(24-1754), 5Hyl-COL18A1(24-1754), COL18A1(24-1754), GlcGalHyl-COL18A1(24-1754)
  3x4Hyp-3Hyp-GalHyl-COL18A1(24-1754): with 3 x (2S,4R)-4-hydroxyproline, (2S,3S)-3-hydroxyproline, O5-galactosyl-L-hydroxylysine
  3x4Hyp-3Hyp-5Hyl-COL18A1(24-1754): with 3 x (2S,4R)-4-hydroxyproline, (2S,3S)-3-hydroxyproline, (2S,5R)-5-hydroxylysine
  3x4Hyp-3Hyp-GlcGalHyl-COL18A1(24-1754): with 3 x (2S,4R)-4-hydroxyproline, (2S,3S)-3-hydroxyproline, O5-glucosylgalactosyl-L-hydroxylysine
  3x4Hyp-3Hyp-COL23A1: with 3 x (2S,4R)-4-hydroxyproline, (2S,3S)-3-hydroxyproline
  3x4Hyp-GalHyl-COL18A1(24-1754): with 3 x (2S,4R)-4-hydroxyproline, O5-galactosyl-L-hydroxylysine
  3x4Hyp-5Hyl-COL18A1(24-1754): with 3 x (2S,4R)-4-hydroxyproline, (2S,5R)-5-hydroxylysine
  3x4Hyp-GlcGalHyl-COL18A1(24-1754): with 3 x (2S,4R)-4-hydroxyproline, O5-glucosylgalactosyl-L-hydroxylysine
  3x4Hyp-COL18A1(24-1754): with 3 x (2S,4R)-4-hydroxyproline
  GalHyl-COL18A1(24-1754): with O5-galactosyl-L-hydroxylysine
  5Hyl-COL18A1(24-1754): with (2S,5R)-5-hydroxylysine
  GlcGalHyl-COL18A1(24-1754): with O5-glucosylgalactosyl-L-hydroxylysine
  Collagen type XIX = complex of 3 Alpha-1(XIX) chains
  Alpha-1(XIX) chains = any of 3x4Hyp-3Hyp-GalHyl-COL19A1, 3x4Hyp-3Hyp-5Hyl-COL19A1, 3x4Hyp-3Hyp-GlcGalHyl-COL19A1, 3x4Hyp-3Hyp-COL19A1, 3x4Hyp-GalHyl-COL19A1, 3x4Hyp-5Hyl-COL19A1, 3x4Hyp-GlcGalHyl-COL19A1, 3x4Hyp-COL19A1, GalHyl-COL19A1, 5Hyl-COL19A1, COL19A1, GlcGalHyl-COL19A1
  3x4Hyp-3Hyp-GalHyl-COL19A1: with 3 x (2S,4R)-4-hydroxyproline, (2S,3S)-3-hydroxyproline, O5-galactosyl-L-hydroxylysine
  3x4Hyp-3Hyp-5Hyl-COL19A1: with 3 x (2S,4R)-4-hydroxyproline, (2S,3S)-3-hydroxyproline, (2S,5R)-5-hydroxylysine
  3x4Hyp-3Hyp-GlcGalHyl-COL19A1: with 3 x (2S,4R)-4-hydroxyproline, (2S,3S)-3-hydroxyproline, O5-glucosylgalactosyl-L-hydroxylysine
  3x4Hyp-3Hyp-COL19A1: with 3 x (2S,4R)-4-hydroxyproline, (2S,3S)-3-hydroxyproline
  3x4Hyp-GalHyl-COL19A1: with 3 x (2S,4R)-4-hydroxyproline, O5-galactosyl-L-hydroxylysine
  3x4Hyp-5Hyl-COL19A1: with 3 x (2S,4R)-4-hydroxyproline, (2S,5R)-5-hydroxylysine
  3x4Hyp-GlcGalHyl-COL19A1: with 3 x (2S,4R)-4-hydroxyproline, O5-glucosylgalactosyl-L-hydroxylysine
  3x4Hyp-COL19A1: with 3 x (2S,4R)-4-hydroxyproline
  GalHyl-COL19A1: with O5-galactosyl-L-hydroxylysine
  5Hyl-COL19A1: with (2S,5R)-5-hydroxylysine
  GlcGalHyl-COL19A1: with O5-glucosylgalactosyl-L-hydroxylysine
  Tropocollagen type XX = complex of 3 Alpha-1(XX) chains
  Alpha-1(XX) chains = any of 3x4Hyp-3Hyp-GalHyl-COL20A1, 3x4Hyp-3Hyp-5Hyl-COL20A1, 3x4Hyp-3Hyp-GlcGalHyl-COL20A1, 3x4Hyp-3Hyp-COL20A1, 3x4Hyp-GalHyl-COL20A1, 3x4Hyp-5Hyl-COL20A1, 3x4Hyp-GlcGalHyl-COL20A1, 3x4Hyp-COL20A1, GalHyl-COL20A1, 5Hyl-COL20A1, COL20A1, GlcGalHyl-COL20A1
  3x4Hyp-3Hyp-GalHyl-COL20A1: with 3 x (2S,4R)-4-hydroxyproline, (2S,3S)-3-hydroxyproline, O5-galactosyl-L-hydroxylysine
  3x4Hyp-3Hyp-5Hyl-COL20A1: with 3 x (2S,4R)-4-hydroxyproline, (2S,3S)-3-hydroxyproline, (2S,5R)-5-hydroxylysine
  3x4Hyp-3Hyp-GlcGalHyl-COL20A1: with 3 x (2S,4R)-4-hydroxyproline, (2S,3S)-3-hydroxyproline, O5-glucosylgalactosyl-L-hydroxylysine
  3x4Hyp-3Hyp-COL20A1: with 3 x (2S,4R)-4-hydroxyproline, (2S,3S)-3-hydroxyproline
  3x4Hyp-GalHyl-COL20A1: with 3 x (2S,4R)-4-hydroxyproline, O5-galactosyl-L-hydroxylysine
  3x4Hyp-5Hyl-COL20A1: with 3 x (2S,4R)-4-hydroxyproline, (2S,5R)-5-hydroxylysine
  3x4Hyp-GlcGalHyl-COL20A1: with 3 x (2S,4R)-4-hydroxyproline, O5-glucosylgalactosyl-L-hydroxylysine
  3x4Hyp-COL20A1: with 3 x (2S,4R)-4-hydroxyproline
  GalHyl-COL20A1: with O5-galactosyl-L-hydroxylysine
  5Hyl-COL20A1: with (2S,5R)-5-hydroxylysine
  GlcGalHyl-COL20A1: with O5-glucosylgalactosyl-L-hydroxylysine
  Collagen type XXI = complex of 3 Alpha-1(XXI) chains
  Alpha-1(XXI) chains = any of 3x4Hyp-3Hyp-GalHyl-COL21A1, 3x4Hyp-3Hyp-5Hyl-COL21A1, 3x4Hyp-3Hyp-GlcGalHyl-COL21A1, 3x4Hyp-3Hyp-COL21A1, 3x4Hyp-GalHyl-COL21A1, 3x4Hyp-5Hyl-COL21A1, 3x4Hyp-GlcGalHyl-COL21A1, GalHyl-COL22A1, 5Hyl-COL21A1, COL21A1, GlcGalHyl-COL21A1, 3x4Hyp-COL21A1
  3x4Hyp-3Hyp-GalHyl-COL21A1: with 3 x (2S,4R)-4-hydroxyproline, (2S,3S)-3-hydroxyproline, O5-galactosyl-L-hydroxylysine
  3x4Hyp-3Hyp-5Hyl-COL21A1: with 3 x (2S,4R)-4-hydroxyproline, (2S,3S)-3-hydroxyproline, (2S,5R)-5-hydroxylysine
  3x4Hyp-3Hyp-GlcGalHyl-COL21A1: with 3 x (2S,4R)-4-hydroxyproline, (2S,3S)-3-hydroxyproline, O5-glucosylgalactosyl-L-hydroxylysine
  3x4Hyp-3Hyp-COL21A1: with 3 x (2S,4R)-4-hydroxyproline, (2S,3S)-3-hydroxyproline
  3x4Hyp-GalHyl-COL21A1: with 3 x (2S,4R)-4-hydroxyproline, O5-galactosyl-L-hydroxylysine
  3x4Hyp-5Hyl-COL21A1: with 3 x (2S,4R)-4-hydroxyproline, (2S,5R)-5-hydroxylysine
  3x4Hyp-GlcGalHyl-COL21A1: with 3 x (2S,4R)-4-hydroxyproline, O5-glucosylgalactosyl-L-hydroxylysine
  GalHyl-COL22A1: with O5-galactosyl-L-hydroxylysine
  5Hyl-COL21A1: with (2S,5R)-5-hydroxylysine
  GlcGalHyl-COL21A1: with O5-glucosylgalactosyl-L-hydroxylysine
  3x4Hyp-COL21A1: with 3 x (2S,4R)-4-hydroxyproline
  Tropocollagen type XXII = complex of 3 Alpha-1(XXII) chains
  Alpha-1(XXII) chains = any of 3x4Hyp-3Hyp-GalHyl-COL12A1, 3x4Hyp-3Hyp-5Hyl-COL22A1, 3x4Hyp-3Hyp-GlcGalHyl-COL22A1, 3x4Hyp-3Hyp-COL22A1, 3x4Hyp-GalHyl-COL22A1, 3x4Hyp-5Hyl-COL22A1, 3x4Hyp-GlcGalHyl-COL22A1, 3x4Hyp-COL22A1, GalHyl-COL22A1, 5Hyl-COL22A1, COL22A1, GlcGalHyl-COL22A1
  3x4Hyp-3Hyp-5Hyl-COL22A1: with 3 x (2S,4R)-4-hydroxyproline, (2S,3S)-3-hydroxyproline, (2S,5R)-5-hydroxylysine
  3x4Hyp-3Hyp-GlcGalHyl-COL22A1: with 3 x (2S,4R)-4-hydroxyproline, (2S,3S)-3-hydroxyproline, O5-glucosylgalactosyl-L-hydroxylysine
  3x4Hyp-3Hyp-COL22A1: with 3 x (2S,4R)-4-hydroxyproline, (2S,3S)-3-hydroxyproline
  3x4Hyp-GalHyl-COL22A1: with 3 x (2S,4R)-4-hydroxyproline, O5-galactosyl-L-hydroxylysine
  3x4Hyp-5Hyl-COL22A1: with 3 x (2S,4R)-4-hydroxyproline, (2S,5R)-5-hydroxylysine
  3x4Hyp-GlcGalHyl-COL22A1: with 3 x (2S,4R)-4-hydroxyproline, O5-glucosylgalactosyl-L-hydroxylysine
  3x4Hyp-COL22A1: with 3 x (2S,4R)-4-hydroxyproline
  5Hyl-COL22A1: with (2S,5R)-5-hydroxylysine
  GlcGalHyl-COL22A1: with O5-glucosylgalactosyl-L-hydroxylysine
  Tropocollagen type XXVI = complex of 3 Alpha-1(XXVI) chains
  Alpha-1(XXVI) chains = any of 3x4Hyp-3Hyp-GalHyl-COL26A1, 3x4Hyp-3Hyp-5Hyl-COL26A1, 3x4Hyp-3Hyp-GlcGalHyl-COL26A1, 3x4Hyp-3Hyp-COL26A1, 3x4Hyp-GalHyl-COL26A1, 3x4Hyp-5Hyl-COL26A1, 3x4Hyp-GlcGalHyl-COL26A1, 3x4Hyp-COL26A1, GalHyl-COL26A1, 5Hyl-COL26A1, COL26A1, GlcGalHyl-COL26A1
  3x4Hyp-3Hyp-GalHyl-COL26A1: with 3 x (2S,4R)-4-hydroxyproline, (2S,3S)-3-hydroxyproline, O5-galactosyl-L-hydroxylysine
  3x4Hyp-3Hyp-5Hyl-COL26A1: with 3 x (2S,4R)-4-hydroxyproline, (2S,3S)-3-hydroxyproline, (2S,5R)-5-hydroxylysine
  3x4Hyp-3Hyp-GlcGalHyl-COL26A1: with 3 x (2S,4R)-4-hydroxyproline, (2S,3S)-3-hydroxyproline, O5-glucosylgalactosyl-L-hydroxylysine
  3x4Hyp-3Hyp-COL26A1: with 3 x (2S,4R)-4-hydroxyproline, (2S,3S)-3-hydroxyproline
  3x4Hyp-GalHyl-COL26A1: with 3 x (2S,4R)-4-hydroxyproline, O5-galactosyl-L-hydroxylysine
  3x4Hyp-5Hyl-COL26A1: with 3 x (2S,4R)-4-hydroxyproline, (2S,5R)-5-hydroxylysine
  3x4Hyp-GlcGalHyl-COL26A1: with 3 x (2S,4R)-4-hydroxyproline, O5-glucosylgalactosyl-L-hydroxylysine
  3x4Hyp-COL26A1: with 3 x (2S,4R)-4-hydroxyproline
  GalHyl-COL26A1: with O5-galactosyl-L-hydroxylysine
  5Hyl-COL26A1: with (2S,5R)-5-hydroxylysine
  GlcGalHyl-COL26A1: with O5-glucosylgalactosyl-L-hydroxylysine
  Tropocollagen type XXVIII = complex of 3 Alpha-1(XXVIII) chains
  Alpha-1(XXVIII) chains = any of 3x4Hyp-3Hyp-GalHyl-COL28A1, 3x4Hyp-3Hyp-5Hyl-COL28A1, 3x4Hyp-3Hyp-GlcGalHyl-COL28A1, 3x4Hyp-3Hyp-COL28A1, 3x4Hyp-GalHyl-COL28A1, 3x4Hyp-5Hyl-COL28A1, 3x4Hyp-GlcGalHyl-COL28A1, 3x4Hyp-COL28A1, GalHyl-COL28A1, 5Hyl-COL28A1, COL28A1(24-1125), GlcGalHyl-COL28A1
  3x4Hyp-3Hyp-GalHyl-COL28A1: with 3 x (2S,4R)-4-hydroxyproline, (2S,3S)-3-hydroxyproline, O5-galactosyl-L-hydroxylysine
  3x4Hyp-3Hyp-5Hyl-COL28A1: with 3 x (2S,4R)-4-hydroxyproline, (2S,3S)-3-hydroxyproline, (2S,5R)-5-hydroxylysine
  3x4Hyp-3Hyp-GlcGalHyl-COL28A1: with 3 x (2S,4R)-4-hydroxyproline, (2S,3S)-3-hydroxyproline, O5-glucosylgalactosyl-L-hydroxylysine
  3x4Hyp-3Hyp-COL28A1: with 3 x (2S,4R)-4-hydroxyproline, (2S,3S)-3-hydroxyproline
  3x4Hyp-GalHyl-COL28A1: with 3 x (2S,4R)-4-hydroxyproline, O5-galactosyl-L-hydroxylysine
  3x4Hyp-5Hyl-COL28A1: with 3 x (2S,4R)-4-hydroxyproline, (2S,5R)-5-hydroxylysine
  3x4Hyp-GlcGalHyl-COL28A1: with 3 x (2S,4R)-4-hydroxyproline, O5-glucosylgalactosyl-L-hydroxylysine
  3x4Hyp-COL28A1: with 3 x (2S,4R)-4-hydroxyproline
  GalHyl-COL28A1: with O5-galactosyl-L-hydroxylysine
  5Hyl-COL28A1: with (2S,5R)-5-hydroxylysine
  GlcGalHyl-COL28A1: with O5-glucosylgalactosyl-L-hydroxylysine
PMID: 15788652, 21172817, 22358839, 21967573, 21878990, 21606205

(22) Procollagen triple helix formation
Inputs: Procollagen C-linked trimers + SERPINH1
Outputs: Collagen and procollagen triple helices:Serpin H1
Takes place in: endoplasmic reticulum lumen
Catalyst: LEPRE1:PPIB:CRTAP, peptidyl-prolyl cis-trans isomerase activity (EC 5.2.1.8)
Alignment of the C-terminal prodomains initiates triple helix formation, which propagates in a zipper-like fashion in the C-to-N direction. This occurs in the rough endoplasmic reticulum (Engel & Prockop 1991). Compared with the folding of globular proteins and coiled-coil structures, the concentration-independent folding steps of collagen are extremely slow (Bächinger et al. 1980). Triple helix formation combines a fast process, interpreted as the folding of regions devoid of cis residues, and a slow process, limited by the slow kinetics of cis to trans prolyl-isomerization (Bächinger et al. 1978). Triple-helix formation in regions devoid of cis-prolyl bonds is 3-4 times faster than formation limited by prolyl isomerization reactions (Bachmann et al. 2005). Conversion to trans is required as only trans-peptide bonds can be incorporated into the collagen triple helix (Zeng et al. 1998). Efficient helix folding requires the presence of the 3-prolyl hydroxylation complex. This trimer of Prolyl 3-hydroxylase 1 (LEPRE1), Cyclophilin B (CyPB), also called Peptidyl-prolyl cis-trans isomerase B (PPIB) and CRTAP has 3-prolyl hydroxylase, PPIase and procollagen chaperone properties (Ishikawa et al. 2009, van Dijk et al. 2009). Efficient folding involves additional collagen-specific chaperones such as Serpin H1 (HSP47 - Smith et al. 1995). CyPB belongs to the cyclophilins, a conserved class of intracellular and/or secreted proteins originally identified as cellular binding proteins for the immunosuppressive drug cyclosporin A. They are peptidyl-prolyl cis-trans isomerases (PPIases), which catalyze the cis-trans isomerisation of peptide bonds. CyPB localises to the rough ER but is also secreted extracellularly. It directly interacts with procollagen and is believed to be responsible for converting procollagen cis- to trans-conformers (Zeng et al. 1998). CyPB and Serpin H1 are also involved in procollagen export and secretion. Results obtained with collagen peptides suggest that variations in the Gly-X-Y sequence are likely to result in a non-uniform helical twist along the length of a collagen fibril. Sequences poor in imino acids will have a symmetry close to 10 tripeptide units for every 3 turns of the triple helix (10/3), while stretches of Gly-Pro-Hyp units may have 7/2 symmetry (Brodsky & Persikov 2005).
Where:
  Procollagen C-linked trimers = any of C-linked procollagen type I trimer, C-linked procollagen type II trimer, C-linked procollagen type III trimer, C-linked procollagen type IV trimers, C-linked procollagen type V trimers, C-linked procollagen type VI trimer, C-linked procollagen type VII trimer, C-linked procollagen type VIII trimer, C-linked procollagen type IX trimer, C-linked procollagen type X trimer, C-linked procollagen type XI trimer, C-linked procollagen type XII trimer, C-linked procollagen type XIII trimer, C-linked procollagen type XIV trimer, C-linked procollagen type XV trimer, C-linked procollagen type XVI trimer, C-linked procollagen type XVII trimer, C-linked procollagen type XVIII trimer, C-linked procollagen type XIX trimer, C-linked procollagen type XX trimer, C-linked procollagen type XXI trimer, C-linked procollagen type XXII trimer, C-linked procollagen type XXIII trimer, C-linked procollagen type XXIV trimer, C-linked procollagen type XXV trimer, C-linked procollagen type XXVI trimer, C-linked procollagen type XXVII trimer, C-linked procollagen type XXVIII trimer
  C-linked procollagen type I trimer = complex of Alpha-2(I) propeptides, 2 Alpha-1(I) propeptides
  C-linked procollagen type II trimer = complex of 3 Alpha-1(II) propeptides
  C-linked procollagen type III trimer = complex of 3 Alpha-1(III) propeptides
  C-linked procollagen type IV trimers = any of C-linked procollagen alpha-1(IV)X2 alpha-2(IV) trimer, C-linked procollagen alpha-5(IV)X2 alpha-6(IV) trimer, C-linked procollagen alpha-3(IV), alpha-4(IV) alpha-5(IV) trimer
  C-linked procollagen alpha-1(IV)X2 alpha-2(IV) trimer = complex of 2 Alpha-1(IV) chains, Alpha-2(IV) chains
  C-linked procollagen alpha-5(IV)X2 alpha-6(IV) trimer = complex of Alpha-6(IV) chains, 2 Alpha-5(IV) chains
  C-linked procollagen alpha-3(IV), alpha-4(IV) alpha-5(IV) trimer = complex of Alpha-4(IV) chains, Alpha-3(IV) chains, Alpha-5(IV) chains
  C-linked procollagen type V trimers = any of C-linked procollagen alpha-1(V)X2 alpha-2(V) trimer, C-linked procollagen alpha-1-3(V) propeptide trimer, C-linked procollagen alpha-3(V) trimer
  C-linked procollagen alpha-1(V)X2 alpha-2(V) trimer = complex of 2 Alpha-1(V) propeptides, Alpha-2(V) propeptides
  C-linked procollagen alpha-1-3(V) propeptide trimer = complex of Alpha-3(V) propeptides, Alpha-1(V) propeptides, Alpha-2(V) propeptides
  C-linked procollagen alpha-3(V) trimer = complex of 3 Alpha-3(V) propeptides
  C-linked procollagen type VI trimer = complex of Alpha-1(VI) chains, Alpha-3-6(VI) propeptides, Alpha-2(VI) chains
  C-linked procollagen type VII trimer = complex of 3 Alpha-1(VII) chains
  C-linked procollagen type VIII trimer = complex of 2 Alpha-1(VIII) chains, Alpha-2(VIII) chains
  C-linked procollagen type IX trimer = complex of Alpha-1(IX) chains, Alpha-3(IX) chains, Alpha-2(IX) chains
  C-linked procollagen type X trimer = complex of 3 Alpha-1(X) chains
  C-linked procollagen type XI trimer = complex of Alpha-1(XI) propeptides, Alpha-1(II) propeptides, Alpha-2(XI) propeptides
  C-linked procollagen type XII trimer = complex of 3 Alpha-1(XII) chains
  C-linked procollagen type XIII trimer = complex of 3 Alpha-1(XIII) chains
  Alpha-1(XIII) chains = any of 3x4Hyp-3Hyp-GalHyl-COL13A1, 3x4Hyp-3Hyp-5Hyl-COL13A1, 3x4Hyp-3Hyp-GlcGalHyl-COL13A1, 3x4Hyp-3Hyp-COL13A1, 3x4Hyp-GalHyl-COL13A1, 3x4Hyp-5Hyl-COL13A1, 3x4Hyp-GlcGalHyl-COL13A1, 3x4Hyp-COL13A1, GalHyl-COL13A1, 5Hyl-COL13A1, COL13A1, GlcGalHyl-COL13A1
  3x4Hyp-3Hyp-GalHyl-COL13A1: with 3 x (2S,4R)-4-hydroxyproline, (2S,3S)-3-hydroxyproline, O5-galactosyl-L-hydroxylysine
  3x4Hyp-3Hyp-5Hyl-COL13A1: with 3 x (2S,4R)-4-hydroxyproline, (2S,3S)-3-hydroxyproline, (2S,5R)-5-hydroxylysine
  3x4Hyp-3Hyp-GlcGalHyl-COL13A1: with 3 x (2S,4R)-4-hydroxyproline, (2S,3S)-3-hydroxyproline, O5-glucosylgalactosyl-L-hydroxylysine
  3x4Hyp-3Hyp-COL13A1: with 3 x (2S,4R)-4-hydroxyproline, (2S,3S)-3-hydroxyproline
  3x4Hyp-GalHyl-COL13A1: with 3 x (2S,4R)-4-hydroxyproline, O5-galactosyl-L-hydroxylysine
  3x4Hyp-5Hyl-COL13A1: with 3 x (2S,4R)-4-hydroxyproline, (2S,5R)-5-hydroxylysine
  3x4Hyp-GlcGalHyl-COL13A1: with 3 x (2S,4R)-4-hydroxyproline, O5-glucosylgalactosyl-L-hydroxylysine
  3x4Hyp-COL13A1: with 3 x (2S,4R)-4-hydroxyproline
  GalHyl-COL13A1: with O5-galactosyl-L-hydroxylysine
  5Hyl-COL13A1: with (2S,5R)-5-hydroxylysine
  GlcGalHyl-COL13A1: with O5-glucosylgalactosyl-L-hydroxylysine
  C-linked procollagen type XIV trimer = complex of 3 Alpha-1(XIV) chains
  C-linked procollagen type XV trimer = complex of 3 Alpha-1(XV) chains
  C-linked procollagen type XVI trimer = complex of 3 Alpha-1(XVI) chains
  C-linked procollagen type XVII trimer = complex of 3 Alpha-1(XVII) chains
  Alpha-1(XVII) chains = any of 3x4Hyp-3Hyp-GalHyl-COL17A1(1-1497), 3x4Hyp-3Hyp-5Hyl-COL17A1(1-1497), 3x4Hyp-3Hyp-GlcGalHyl-COL17A1(1-1497), 3x4Hyp-3Hyp-COL17A1(1-1497), 3x4Hyp-GalHyl-COL17A1(1-1497), 3x4Hyp-5Hyl-COL17A1(1-1497), 3x4Hyp-GlcGalHyl-COL17A1(1-1497), 3x4Hyp-COL17A1(1-1497), GalHyl-COL17A1(1-1497), 5Hyl-COL17A1(1-1497), COL17A1(1-1497), GlcGalHyl-COL17A1(1-1497)
  3x4Hyp-3Hyp-GalHyl-COL17A1(1-1497): with 3 x (2S,4R)-4-hydroxyproline, (2S,3S)-3-hydroxyproline, O5-galactosyl-L-hydroxylysine
  3x4Hyp-3Hyp-5Hyl-COL17A1(1-1497): with 3 x (2S,4R)-4-hydroxyproline, (2S,3S)-3-hydroxyproline, (2S,5R)-5-hydroxylysine
  3x4Hyp-3Hyp-GlcGalHyl-COL17A1(1-1497): with 3 x (2S,4R)-4-hydroxyproline, (2S,3S)-3-hydroxyproline, O5-glucosylgalactosyl-L-hydroxylysine
  3x4Hyp-3Hyp-COL17A1(1-1497): with 3 x (2S,4R)-4-hydroxyproline, (2S,3S)-3-hydroxyproline
  3x4Hyp-GalHyl-COL17A1(1-1497): with 3 x (2S,4R)-4-hydroxyproline, O5-galactosyl-L-hydroxylysine
  3x4Hyp-5Hyl-COL17A1(1-1497): with 3 x (2S,4R)-4-hydroxyproline, (2S,5R)-5-hydroxylysine
  3x4Hyp-GlcGalHyl-COL17A1(1-1497): with 3 x (2S,4R)-4-hydroxyproline, O5-glucosylgalactosyl-L-hydroxylysine
  3x4Hyp-COL17A1(1-1497): with 3 x (2S,4R)-4-hydroxyproline
  GalHyl-COL17A1(1-1497): with O5-galactosyl-L-hydroxylysine
  5Hyl-COL17A1(1-1497): with (2S,5R)-5-hydroxylysine
  GlcGalHyl-COL17A1(1-1497): with O5-glucosylgalactosyl-L-hydroxylysine
  C-linked procollagen type XVIII trimer = complex of 3 Collagen alpha-1(XVIII) chains
  C-linked procollagen type XIX trimer = complex of 3 Alpha-1(XIX) chains
  C-linked procollagen type XX trimer = complex of 3 Alpha-1(XX) chains
  C-linked procollagen type XXI trimer = complex of 3 Alpha-1(XXI) chains
  C-linked procollagen type XXII trimer = complex of 3 Alpha-1(XXII) chains
  C-linked procollagen type XXIII trimer = complex of 3 Alpha-1(XXIII) chains
  Alpha-1(XXIII) chains = any of 3x4Hyp-3Hyp-GalHyl-COL23A1, 3x4Hyp-3Hyp-5Hyl-COL23A1, 3x4Hyp-3Hyp-GlcGalHyl-COL23A1, 3x4Hyp-3Hyp-COL23A1, 3x4Hyp-GalHyl-COL23A1, 3x4Hyp-5Hyl-COL23A1, 3x4Hyp-GlcGalHyl-COL23A1, 3x4Hyp-COL23A1, GalHyl-COL23A1, 5Hyl-COL23A1, COL23A1, GlcGalHyl-COL23A1
  3x4Hyp-3Hyp-GalHyl-COL23A1: with 3 x (2S,4R)-4-hydroxyproline, (2S,3S)-3-hydroxyproline, O5-galactosyl-L-hydroxylysine
  3x4Hyp-3Hyp-5Hyl-COL23A1: with 3 x (2S,4R)-4-hydroxyproline, (2S,3S)-3-hydroxyproline, (2S,5R)-5-hydroxylysine
  3x4Hyp-3Hyp-GlcGalHyl-COL23A1: with 3 x (2S,4R)-4-hydroxyproline, (2S,3S)-3-hydroxyproline, O5-glucosylgalactosyl-L-hydroxylysine
  3x4Hyp-GalHyl-COL23A1: with 3 x (2S,4R)-4-hydroxyproline, O5-galactosyl-L-hydroxylysine
  3x4Hyp-5Hyl-COL23A1: with 3 x (2S,4R)-4-hydroxyproline, (2S,5R)-5-hydroxylysine
  3x4Hyp-GlcGalHyl-COL23A1: with 3 x (2S,4R)-4-hydroxyproline, O5-glucosylgalactosyl-L-hydroxylysine
  3x4Hyp-COL23A1: with 3 x (2S,4R)-4-hydroxyproline
  GalHyl-COL23A1: with O5-galactosyl-L-hydroxylysine
  5Hyl-COL23A1: with (2S,5R)-5-hydroxylysine
  GlcGalHyl-COL23A1: with O5-glucosylgalactosyl-L-hydroxylysine
  C-linked procollagen type XXIV trimer = complex of 3 Alpha-1(XXIV) propeptides
  C-linked procollagen type XXV trimer = complex of 3 Alpha-1(XXV) chains
  Alpha-1(XXV) chains = any of 3x4Hyp-3Hyp-GalHyl-COL25A1(1-654), 3x4Hyp-3Hyp-5Hyl-COL25A1(1-654), 3x4Hyp-3Hyp-GlcGalHyl-COL25A1(1-654), 3x4Hyp-3Hyp-COL25A1(1-654), 3x4Hyp-GalHyl-COL25A1(1-654), 3x4Hyp-5Hyl-COL25A1(1-654), 3x4Hyp-GlcGalHyl-COL25A1(1-654), 3x4Hyp-COL25A1(1-654), GalHyl-COL25A1(1-654), 5Hyl-COL25A1(1-654), COL26A1, GlcGalHyl-COL25A1(1-654)
  3x4Hyp-3Hyp-GalHyl-COL25A1(1-654): with 3 x (2S,4R)-4-hydroxyproline, (2S,3S)-3-hydroxyproline, O5-galactosyl-L-hydroxylysine
  3x4Hyp-3Hyp-5Hyl-COL25A1(1-654): with 3 x (2S,4R)-4-hydroxyproline, (2S,3S)-3-hydroxyproline, (2S,5R)-5-hydroxylysine
  3x4Hyp-3Hyp-GlcGalHyl-COL25A1(1-654): with 3 x (2S,4R)-4-hydroxyproline, (2S,3S)-3-hydroxyproline, O5-glucosylgalactosyl-L-hydroxylysine
  3x4Hyp-3Hyp-COL25A1(1-654): with 3 x (2S,4R)-4-hydroxyproline, (2S,3S)-3-hydroxyproline
  3x4Hyp-GalHyl-COL25A1(1-654): with 3 x (2S,4R)-4-hydroxyproline, O5-galactosyl-L-hydroxylysine
  3x4Hyp-5Hyl-COL25A1(1-654): with 3 x (2S,4R)-4-hydroxyproline, (2S,5R)-5-hydroxylysine
  3x4Hyp-GlcGalHyl-COL25A1(1-654): with 3 x (2S,4R)-4-hydroxyproline, O5-glucosylgalactosyl-L-hydroxylysine
  3x4Hyp-COL25A1(1-654): with 3 x (2S,4R)-4-hydroxyproline
  GalHyl-COL25A1(1-654): with O5-galactosyl-L-hydroxylysine
  5Hyl-COL25A1(1-654): with (2S,5R)-5-hydroxylysine
  GlcGalHyl-COL25A1(1-654): with O5-glucosylgalactosyl-L-hydroxylysine
  C-linked procollagen type XXVI trimer = complex of 3 Alpha-1(XXVI) chains
  C-linked procollagen type XXVII trimer = complex of 3 Alpha-1(XXVII) propeptides
  C-linked procollagen type XXVIII trimer = complex of 3 Alpha-1(XXVIII) chains
  Collagen and procollagen triple helices:Serpin H1 = complex of SERPINH1, Collagen and procollagen triple helices
  Collagen and procollagen triple helices = any of Fibrillar procollagen triple helices, Non-fibrillar collagens, Transmembrane collagens
  Transmembrane collagens = any of Collagen type XIII, Collagen type XVII, Collagen type XXIII, Collagen type XXV
  Collagen type XIII = complex of 3 Alpha-1(XIII) chains
  Collagen type XVII = complex of 3 Alpha-1(XVII) chains
  Collagen type XXIII = complex of 3 Alpha-1(XXIII) chains
  Collagen type XXV = complex of 3 Alpha-1(XXV) chains
  LEPRE1:PPIB:CRTAP = complex of PPIB, CRTAP, P3H1
PMID: 7629154, 1867713, 7398630, 9461498, 19781681, 15837519, 19419969, 710450, 18786928, 16172389, 20484404
Follows, from another pathway: Association of procollagen type I (in Collagen chain trimerization); Association of procollagen type II (in Collagen chain trimerization); Association of procollagen type III (in Collagen chain trimerization); Association of procollagen type IV (in Collagen chain trimerization); Association of procollagen type V (in Collagen chain trimerization); Association of procollagen type VI (in Collagen chain trimerization); Association of procollagen type VII (in Collagen chain trimerization); Association of procollagen type VIII (in Collagen chain trimerization); Association of procollagen type IX (in Collagen chain trimerization); Association of procollagen type X (in Collagen chain trimerization); Association of procollagen type XI (in Collagen chain trimerization); Association of procollagen type XII (in Collagen chain trimerization); Association of procollagen type XIII (in Collagen chain trimerization); Association of procollagen type XIV (in Collagen chain trimerization); Association of procollagen type XIX (in Collagen chain trimerization); Association of procollagen type XV (in Collagen chain trimerization); Association of procollagen type XVI (in Collagen chain trimerization); Association of procollagen type XVII (in Collagen chain trimerization); Association of procollagen type XVIII (in Collagen chain trimerization); Association of procollagen type XX (in Collagen chain trimerization); Association of procollagen type XXI (in Collagen chain trimerization); Association of procollagen type XXII (in Collagen chain trimerization); Association of procollagen type XXIII (in Collagen chain trimerization); Association of procollagen type XXIV (in Collagen chain trimerization); Association of procollagen type XXV (in Collagen chain trimerization); Association of procollagen type XXVI (in Collagen chain trimerization); Association of procollagen type XXVII (in Collagen chain trimerization)

(23) Secretion of transmembrane collagens
Inputs: Transmembrane collagens [endoplasmic reticulum lumen]
Outputs: Transmembrane collagens [plasma membrane]
Secretion of transmembrane collagens is presumably similar to the secretion of extracellular forms except that they are trafficked to the plasma membrane rather than the extracellular space.
PMID: 19693541

Members (sub-pathways included) (67): ADAMTS14, ADAMTS2, ADAMTS3, BMP1, COL10A1, COL11A1, COL11A2, COL12A1, COL13A1, COL14A1, COL15A1, COL16A1, COL17A1, COL18A1, COL19A1, COL1A1, COL1A2, COL20A1, COL21A1, COL22A1, COL23A1, COL24A1, COL25A1, COL26A1, COL27A1, COL28A1, COL2A1, COL3A1, COL4A1, COL4A2, COL4A3, COL4A4, COL4A5, COL4A6, COL5A1, COL5A2, COL5A3, COL6A1, COL6A2, COL6A3, COL6A5, COL6A6, COL7A1, COL8A1, COL8A2, COL9A1, COL9A2, COL9A3, COLGALT1, COLGALT2, CRTAP, P3H1, P3H2, P3H3, P4HA1, P4HA2, P4HA3, P4HB, PCOLCE, PCOLCE2, PLOD1, PLOD2, PLOD3, PPIB, SERPINH1, TLL1, TLL2